Protein-export membrane protein SecG (secG, b3175, UniProt P0AG99)

Organism: Escherichia coli K-12 MG1655
General function: protein transport by the Sec complex
Specific function: Subunit of the protein translocation channel SecYEG. Overexpression of some hybrid proteins has been thought to jam the protein secretion apparatus resulting in cell death; while this may be true it also results in FtsH-mediated degradation of SecY. Treatment with antibiotics that block translation elongation such as chloramphenicol also leads to degradation of SecY and SecE but not SecG.

Gene Ontology:
Function: integral component of membrane; intracellular; intracellular protein transmembrane transport; intracellular protein transport; P-P-bond-hydrolysis-driven protein transmembrane transporter activity; plasma membrane; protein secretion; protein transport by the Sec complex